A KEGG ortholog group

## Functional classification
- KEGG Orthology (KO) > Not Included in Pathway or Brite > Unclassified: metabolism > Enzymes with EC numbers
- Enzymes > 3. Hydrolases > 3.1  Acting on ester bonds > 3.1.1  Carboxylic-ester hydrolases > 3.1.1.108  this ortholog

Name of this ortholog: iron(III)-enterobactin esterase
KEGG ortholog K23722
Symbol: pfeE
EC: 3.1.1.108

## Genes in model organisms
- Pseudomonas aeruginosa PAO1: PA2689

## Cross-references
- COG: COG2819

## References
- Perraud Q et al. A Key Role for the Periplasmic PfeE Esterase in Iron Acquisition via the Siderophore Enterobactin in Pseudomonas aeruginosa. ACS Chem Biol 13:2603-2614 (2018) PMID:30086222
